Organism: Bos taurus
Type: enzyme
General function: Involved in protein binding
Specific function: Regulates voltage-gated potassium channels assembled from KCNA1, KCNA4 and KCNAB1. It slows down channel inactivation by precluding channel closure mediated by the KCNAB1 subunit. Ligand for ADAM22 that positively regulates synaptic transmission mediated by AMPA-type glutamate receptors. Plays a role in suppressing the production of MMP1/3 through the phosphatidylinositol 3-kinase/ERK pathway (By similarity).

Associated metabolites:
D-Glutamic acid

Protein: Leucine-rich glioma-inactivated protein 1 (gene LGI1, UniProt Q5E9T6, BMDBP02555)